Enzyme: STK17A
Organism: Homo sapiens
Modification: phosphorylation
Protein name: Serine/threonine-protein kinase 17A

Substrates and sites (the sources may list a subunit or partner of the modifying enzyme):
- CAMKK2: Ser511 [HPRD, PhosphoSite, phosphoELM]
- DAPK1: Ser308 [HPRD, PhosphoSite, phosphoELM]
- STX1A: Ser188 [HPRD, phosphoELM]
- TP53: Ser20 [HPRD, PhosphoSite, SIGNOR, phosphoELM; PMID 17339337]